Reaction: diphosphate (MNXM11) + adenosine 5'-tetraphosphate (MNXM1906) = H(+) (MNXM1) + triphosphate (MNXM332) + ATP (MNXM3)
Mass and charge balanced.

The same reaction in each source database:
- SABIO-RK: ATP + Triphosphate = Diphosphate + Adenosine 5'-tetraphosphate

Names: 4-coumarate--CoA ligase
EC numbers: 6.2.1.12 (4-coumarate--CoA ligase)
Source identifiers: SABIO-RK 13552
MetaNetX MNXR132129
